Regulated operon: yuiI
Organism: Bacillus subtilis 168
Source: DBTBS 4.1

Genes
Genes Synonyms Direction Genome position Function COG ID
yuiI
- 3291515..3292459

 

Operon evidence: Genome analysis
Reference: Baichoo N, et al. (2002)

Promoters

Binding factor Regulation Location Absolute position Binding seq.(cis-element) Experimental evidence
Fur Negative ND 3293384..3293433 TGAGGTGTCTAGTTGATAGTGAAAATCATTATCATACATTGCGGTTTAGT Baichoo N, et al. (2002): FT

Terminator

Terminator sequence Absolute position Position from stop codon Free energy [kcal/mol] Downstream of
ACTGAAATTATATTTGACTGTCACATGACATTTGGATATGATTATTTTTATAATTGATA
     >>>>>>>>>>>>>>>>>    <<<<<<<<<<<<<<<<<
3292411..3292448
-933..-896
-16.4
yuiI
